Characterised fungal biosynthetic genes: berkeleylactones (FunBGCs)

Organism: Penicillium turbatum NRRL 5630

Genes, in cluster order
- beklG (WBY61503.1; 281 aa, +): short-chain dehydrogenase/reductase BeklG

References: PMID 36524608